Regulon: NtrC regulon
Species: Acetobacter pasteurianus IFO 3283-01
Database: RegPrecise 3
Biological process: Nitrogen assimilation
Effector: Phosphorylated NtrB, signal histidine kinase
Regulator family: Fis
Regulator locus tag: APA01_17510
Regulog: NtrC - Rhodospirillales
Regulator type: Transcription factor
Regulation mode: activator (repressor)
Size: 5 genes in 1 operons
Method: comparative genomics reconstruction; positions are relative to the first gene's start codon

Regulated operons:
Operon nifR3-ntrB-ntrC-ntrY-ntrX
  Site: TGCCTAAATCATAGGCA at -30 (score 4.9)
  nifR3 (APA01_17530): Nitrogen assimilation transcriptional regulator NtrX, Fis family
  ntrB (APA01_17520): Nitrogen regulation protein NR(II) (EC 2.7.3.-)
  ntrC (APA01_17510): Nitrogen regulation protein NR(I), Fis family
  ntrY (APA01_17500): Nitrogen regulation protein NtrY, sensor kinase (EC 2.7.3.-)
  ntrX (APA01_17490): Nitrogen assimilation transcriptional regulator NtrX, Fis family
